# membrane-anchored ubiquitin-fold protein
KEGG ortholog K28515
Symbol: UBL3, MUB

## Genes in model organisms
Homo sapiens (human): UBL3
Drosophila melanogaster (fruit fly): UBL3
Arabidopsis thaliana (thale cress): MUB6, MUB5, MUB1, MUB4, ATGP4, MUB2
Oryza sativa japonica (Japanese rice): MUB3, MUB1, MUB4
